SEPTIN9 (Homo sapiens): relations recorded in Comparative Toxicogenomics Database
Pathway Commons computed the links between genes from records about chemicals. Many just mean that two genes share a chemical or a treatment in the cited papers.

SEPTIN9 controls expression of CDH1; CDH2; VIM.
SEPTIN9 has its expression controlled by INS [PMID 28628672]; NAT10 [PMID 35877022].
SEPTIN9 has its state changed by OGA.
SEPTIN9 is affected by 17beta-estradiol [PMID 23019147]; 3-isobutyl-1-methyl-7H-xanthine [PMID 28628672]; 4,4'-sulfonyldiphenol [PMID 34186270]; Aflatoxin B2 alpha [PMID 30157460]; Arsenic [PMID 18414638]; Bisphenol B [PMID 34186270]; CGP 52608 [PMID 28238834]; FR900359 [PMID 37730182]; Vitamin E [PMID 19244175]; acrolein [PMID 32699268, 32845096]; aflatoxin B1 [PMID 27153756, 30157460]; alpha-pinene [PMID 32699268]; aristolochic acid A [PMID 33212167]; benzo[a]pyrene [PMID 20097212, 27901495, 30157460]; benzo[a]pyrene diol epoxide I [PMID 19150397]; benzo[e]pyrene [PMID 30157460]; bisphenol A [PMID 34186270, 37567409]; bisphenol F [PMID 28628672, 34186270]; butanal [PMID 26079696]; cadmium dichloride [PMID 24527689]; chloropicrin [PMID 26352163]; cisplatin [PMID 19561079]; copper(II) sulfate [PMID 19549813]; coumestrol [PMID 19167446]; cyclosporin A [PMID 27989131].
SEPTIN9 is affected by dexamethasone [PMID 28628672]; dicrotophos [PMID 28302478]; dopamine [PMID 24675778]; enzyme inhibitor [PMID 23301498]; hexadecanoic acid [PMID 28073184]; indometacin [PMID 28628672]; ivermectin [PMID 32959892]; jaspamide [PMID 20388789]; lead(0) [PMID 19921347]; methapyrilene [PMID 30157460]; ozone [PMID 32699268, 32845096]; perfluorooctane-1-sulfonic acid [PMID 25812627]; perfluorooctanoic acid [PMID 25812627]; ribonucleotide; sunitinib [PMID 31533062]; thimerosal [PMID 27188386]; valproic acid [PMID 20421339, 25979313]; volatile organic compound [PMID 32699268].
SEPTIN9 is in a complex with RORA.